tris(2,3-dibromopropyl)phosphate
Danio rerio, Comparative Toxicogenomics Database, MeSH C012085

Effects on cell and tissue processes:
- tris(2,3-dibromopropyl)phosphate affects swimming behavior (PMID 25239634)
